Pathway figure: IRE1A arm of the unfolded protein response
Paper: The Role of Endoplasmic Reticulum Stress in Human Pathology. Scott A. Oakes, et al. Annu Rev Pathol. ;10:173-194. PMC5568783, F1
Automatic matches of the figure's words to Homo sapiens gene names (unchecked): UNK, TXNIP, XBP1, BID, NLRP3, BAX, IL16
Automatic matches of the figure's words to Mus musculus gene names (unchecked): Unk, Txnip, Xbp1, Bid, Nlrp3, Bax, Il16

Caption: IRE1α arm of the unfolded protein response. IRE1α is an endoplasmic reticulum (ER) transmembrane protein that becomes activated when misfolded proteins in the ER lumen bind to its luminal domains. The cytoplasmic tail of IRE1α has two enzymatic activities—a serine/threonine kinase domain and an endoribonuclease (RNase) domain. Upon luminal binding of misfolded proteins, IRE1α’s kinase becomes activated and trans-autophosphorylates multiple serine/threonine residues on the cytosolic tail. IRE1α phosphorylation leads to allosteric activation of the adjacent RNase. The consequences of IRE1α activation vary depending on the level of ER stress. In response to low levels of ER stress, IRE1α’s RNase excises a 26-nt intron from the mRNA encoding the XBP1 (X-box protein 1) transcription factor to produce the homeostatic transcription factor XBP1s. XBP1s then translocates to the nucleus and induces transcription of many genes that augment ER size and function in an attempt to restore ER homeostasis. However, if ER stress is irremediable, IRE1α becomes hyperactivated and undergoes homo-oligomerization. Under sustained oligomerization, IRE1α’s RNase endonucleolytically degrades hundreds of ER-localized mRNAs containing an N-terminal signal sequence, which depletes ER cargo and protein-folding components to further worsen ER stress. Moreover, when hyperactivated, IRE1α’s RNase directly cleaves select microRNAs that normally repress proapoptotic targets. In addition to signaling through RNA substrates, IRE1α oligomerization has been shown to induce activation or upregulation of a number of proinflammatory proteins, including the pro-oxidant protein TXNIP (thioredoxin-interacting protein), to activate the inflammasome and its Caspase-1-dependent prodeath pathway. Finally, sustained IRE1α oligomerization serves as an activation platform for ASK1 (apoptosis signal–regulating kinase) and its downstream target JNK (c-Jun NH2-terminal kinase). Phosphorylation by JNK has been reported to both activate proapoptotic BIM and inhibit antiapoptotic BCL-2. Once activated, BH3-only proteins such as BID and BIM disable mitochondrial protecting proteins (e.g., BCL-2, BCL-XL, MCL-1) and in some cases directly trigger the multidomain proapoptotic BAX and BAK proteins to permeabilize the outer mitochondrial membrane and release toxic mitochondrial proteins, such as cytochrome c, into the cytoplasm, where they lead to activation of downstream effector caspases (e.g., Caspase-3) and cell demise. Modified with permission from Reference . Copyright © 2014 by Elsevier.
